MNXR178816: TRANS-RXNAVI-26444.ce

Reaction: PMF [side 1] + Antibiotics [side 2] = PMF [side 2] + Antibiotics [side 1]
Mass and charge balanced. Transport between compartments.

The same reaction in each source database:
- ModelSEED rxn29492 (TRANS-RXNAVI-26444.ce): H+ [inside] + Antibiotics [outside] = H+ [outside] + Antibiotics [inside]
